Pathway: hydrogen sulfide biosynthesis
Organism: Geobacter sp. (strain M21)

Class: Sulfur metabolism

Sub-pathway: sulfite from sulfate
Step 1 of 3: Sulfate adenylyltransferase subunit 2, gene cysD (GM21_1864), UniProt C6E751, EC 2.7.7.4
  sulfate + ATP + H(+) = adenosine 5'-phosphosulfate + diphosphate [RHEA:18133]
  Function: With CysN forms the ATP sulfurylase (ATPS) that catalyzes the adenylation of sulfate producing adenosine 5'-phosphosulfate (APS) and diphosphate, the first enzymatic step in sulfur assimilation pathway. APS synthesis involves the formation of a high-energy phosphoric-sulfuric acid anhydride bond driven by GTP hydrolysis by CysN coupled to ATP hydrolysis by CysD.
  Evidence for the pathway: by sequence model
